MNXR134196: NADPH:ferricytochrome oxidoreductase

Reaction: 2 Ferrocytochrome (MNXM5750) + NADP(+) (MNXM5) = NADPH (MNXM738702) + 2 Ferricytochrome (MNXM91585)
Not balanced or not checked.
EC numbers: 1.6.2.4 (NADPH--hemoprotein reductase)

The same reaction in each source database:
- ModelSEED rxn00079 (NADPH:ferricytochrome oxidoreductase; R00106): NADPH + 2 Ferricytochrome = NADP + H+ + 2 Ferrocytochrome
